Organism: Homo sapiens

Regulation collected from pathway and interaction resources:
- FOXP3 (Forkhead box protein P3) regulates transcription of [this gene product] [HTRIdb; PMID 20554955]

Intercellular roles and location: intracellular

Target: CHCHD5
Identifier: Q9BSY4
Protein name: Coiled-coil-helix-coiled-coil-helix domain-containing protein 5